aromadedrin
Homo sapiens, Comparative Toxicogenomics Database, MeSH C080220

Effects on cell and tissue processes:
- aromadedrin results in decreased cellular metabolic process, in Hep G2 Cells (PMID 37934567)
- aromadedrin results in decreased cellular metabolic process, in Colon, Cell Line, Tumor (PMID 37934567)
